traumatic acid
Homo sapiens, Comparative Toxicogenomics Database, MeSH C509089

Interactions in context:
- ABCB1 protein affects the transport of traumatic acid (PMID 39041788)
- Verapamil inhibits the reaction [ABCB1 protein affects the transport of traumatic acid] (PMID 39041788)
- Probenecid inhibits the reaction [SLC22A6 protein affects the transport of traumatic acid] (PMID 39041788)
- SLC22A6 protein affects the transport of traumatic acid (PMID 39041788)
- Probenecid inhibits the reaction [SLC22A8 protein affects the transport of traumatic acid] (PMID 39041788)
- SLC22A8 protein affects the transport of traumatic acid (PMID 39041788)
- Ritonavir inhibits the reaction [SLCO4C1 protein affects the transport of traumatic acid] (PMID 39041788)
- SLCO4C1 protein affects the transport of traumatic acid (PMID 39041788)
